Model assumptions
A systems biology model of junctional localization and downstream signaling of the Ang–Tie signaling pathway. Yu Zhang, et al. NPJ Syst Biol Appl. 2021;7:34. PMC8379279, F1

ALigand receptor interactions, receptor dynamics, and molecular regulatory mechanisms. Tetrameric Ang1 and multimeric Ang2 induce the multimerization, internalization, activation, and junctional localization of Tie2. Tie1 binds and inhibits Tie2 at the luminal surface but binds to Tie2 and sustains its activity at cell–cell junctions. Extracellular domains of Tie1 and Tie2 are cleaved from the cell surface to form soluble receptors. Soluble Tie2 acts as a ligand trap to bind both Ang1 and Ang2. B Downstream signaling of Tie2. Activated Tie2 sequesters Src kinase through RhoA and mDia and activates Akt via PI3K.

Text mining of the figure suggests these Homo sapiens genes: TIE1, RHOA, PTEN, SRC
